Relations of Homo sapiens HELB in Comparative Toxicogenomics Database, through Pathway Commons
Pathway Commons computed the links between genes from records about chemicals. Many just mean that two genes share a chemical or a treatment in the cited papers.

HELB has its state changed by AQP7 [PMID 11972053, 32406909]; AQP9 [PMID 11972053, 19341753, 32406909]; AS3MT [PMID 28537708, 32406909]; CTSL [PMID 23968587, 32406909]; GSTO1 [PMID 16930657, 32406909]; PNP [PMID 12928150, 19248796, 32406909]; SLCO1B1 [PMID 16479312, 32406909].
HELB is affected by 5-aza-2'-deoxycytidine [PMID 21856257]; FR900359 [PMID 37730182]; N(alpha)-methyl-L-tryptophan [PMID 31054353]; amiodarone [PMID 19774075]; arsenite(3-) [PMID 32406909]; benzo[a]pyrene [PMID 22316170]; bisphenol A [PMID 31601247]; caffeine [PMID 35688186]; cannabidiol [PMID 27918106]; copper(II) sulfate [PMID 19549813]; cyclosporin A [PMID 20106945]; nickel atom [PMID 24768652]; sunitinib [PMID 31533062]; valproic acid [PMID 25979313].
HELB is in a complex with G3BP1.